Organisms with evidence: Solanum tuberosum, Oryza sativa, Avena sativa, Allium sativum
Source: MetaCyc

Reaction steps:
1. linoleate + oxygen => (9S)-HPODE (EC 1.13.11.58)
   enzyme: linoleate 9S-lipoxygenase, gene not recorded
   enzyme: lionoleate:O2 9S-oxidoreductase [Solanum tuberosum], encoded by LOX1 (O24379); cofactors: Fe3+
   enzyme: linoleate:O2 9S-oxidoreductase [Oryza sativa], encoded by r9-LOX1 (Os03g0699700)
   enzyme: linoleate 9S-oxygenase [Solanum tuberosum], encoded by lox1-St-2 (Q9SC16)
   enzyme: linoleate 9S-lipoxygenase [Avena sativa], encoded by LOX2 (G1JSL5), LOX1
2. (9S)-HPODE => colneleate + H2O (EC 4.2.1.121)
   enzyme: colneleate synthase [Solanum tuberosum], encoded by CYP74D2 (Q9AVQ1)
   enzyme: colneleate synthase [Allium sativum], encoded by CYP74D (Q2WE96)
3. α-linolenate + oxygen => 9(S)-HPOTE (EC 1.13.11.58)
   enzyme: α-linolenate:O2 9S-oxidoreductase [Solanum tuberosum], encoded by LOX1 (O24379); cofactors: Fe3+
   enzyme: α-linolenate 9S-lipoxygenase [Avena sativa], encoded by LOX2 (G1JSL5)
   enzyme: α-linolenate 9S-oxygenase [Solanum tuberosum], encoded by lox1-St-2 (Q9SC16)
   enzyme: α-linolenate 9S-lipoxygenase, gene not recorded
   enzyme: α-linolenate:O2 9S-oxidoreductase [Oryza sativa], encoded by r9-LOX1 (Os03g0699700)
   enzyme: linolenate 9S-lipoxygenase [Avena sativa], encoded by LOX1
4. 9(S)-HPOTE => colnelenate + H2O (EC 4.2.1.121)
   enzyme: colnelenate synthase [Allium sativum], encoded by CYP74D (Q2WE96)
   enzyme: colnelenate synthase [Solanum tuberosum], encoded by CYP74D2 (Q9AVQ1)

Genes (6): LOX1, r9-LOX1, lox1-St-2, LOX2, CYP74D2, CYP74D

Pathway name: divinyl ether biosynthesis I

Identifier: PWY-5406
Synonyms: divinyl ether biosynthesis I,9-lipoxygenase and divinyl ether synthase pathway,9-LOX and DES pathway; colneleate biosynthesis; colnelenate biosynthesis
Pathway class: Divinyl Ether Biosynthesis; Metabolic Clusters
Part of: superpathway of lipoxygenase
Expected taxonomic range: Viridiplantae
Expected taxonomic range: Viridiplantae
